A drug

## Properties
Formula: C11H13ClN3O6S. Na. xH2O

## Efficacy
Calcium sensing receptor agonist

## Targets
CASR

## Pathways of the targets
NOD-like receptor signaling pathway (hsa04621)
Parathyroid hormone synthesis, secretion and action (hsa04928)

## Networks
CaSR-PTH signaling (nt06318)

Name of this drug: Upacicalcet sodium hydrate (JAN)
KEGG drug D11564
Also called: Upasita (TN)

## Classification
Therapeutic category of drugs in Japan > 3  Agents affecting metabolism > 39  Other agents affecting metabolism > 399  Miscellaneous > 3999  Others
Target-based classification of drugs > G Protein-coupled receptors > Metabotropic glutamate receptor family > Calcium-sensing > CASR
New drug approvals in Japan [br08318.html] > Drugs with new active ingredients
New drug approvals in the USA, Europe and Japan [br08328.html] > Approval dates by FDA, EMA and PMDA

## Comment
Therapeutic category: 3999
Product: D11564<JP>

## Cross-references
PubChem: 384585540
